Pathway figure: Choroid plexus epithelium and its role in neurological diseases
Paper: Choroid plexus epithelium and its role in neurological diseases. Ruizhen Liu, et al. Front Mol Neurosci. 2022;15:949231. PMC9633854, F3
Text mining of the figure suggests these Homo sapiens genes: IFNG, CD4, CP

Caption: CPE-based therapeutic measures. For autoimmune disease MS, specific blockade of the IFN-γ signaling pathway in the CP such as the addition of IFN-γ receptor antagonists or anti-IFN-γ antibodies may improve the development of MS. Targeted delivery of certain effective therapeutic genes through the specific recognition of the CP by AAV5 has very important therapeutic implications for neurodegenerative diseases of the brain or some refractory diseases. CPC can reduce CSF secretion by the CP, which has no doubts about the therapeutic significance for the CP, of course CPC is usually used in combination with ETV. Transplantation of the choroid plexus encapsulated in special containers such as alginate microcapsules into the affected brain can improve pre-existing neuroinflammation with potential implications for the treatment of PD. MS, multiple sclerosis; IFN-γ, interferon-γ; CP, choroid plexus; AAV5, adeno-associated virus type 5; CPC, choroid plexus cauterization; CSF, cerebrospinal fluid; ETV, endoscopic third ventriculostomy; PD, Parkinson's disease.
